Organism: Trichlorobacter lovleyi (strain ATCC BAA-1151 / DSM 17278 / SZ) (Geobacter lovleyi)

Sub-pathway: 3-deoxy-D-manno-octulosonate from D-ribulose 5-phosphate
Step 2 of 3: 2-dehydro-3-deoxyphosphooctonate aldolase, gene kdsA (Glov_2172), UniProt B3E467, EC 2.5.1.55
  D-arabinose 5-phosphate + phosphoenolpyruvate + H2O = 3-deoxy-alpha-D-manno-2-octulosonate-8-phosphate + phosphate [RHEA:14053]
  Location: Cytoplasm
  Evidence for the pathway: by sequence model

Pathway: 3-deoxy-D-manno-octulosonate biosynthesis (carbohydrate biosynthesis) in Trichlorobacter lovleyi (strain ATCC BAA-1151 / DSM 17278 / SZ) (Geobacter lovleyi).
